Bacillus subtilis 168: enzymatic reactions outside pathways, EC 2.2

Source: BsubCyc

Reactions:
- keto-D-ribose 5-phosphate + 3-amino-3-deoxy-D-fructose 6-phosphate <=> 1-deoxy-1-imino-D-erythrose 4-phosphate + D-sedoheptulose 7-phosphate (EC 2.2.1; RXN-9583)
   enzyme: transketolase, encoded by tkt (BSU17890)
